Pathway figure: Adaptation and amplification of the chemoattractant response in Dictyostelium
Paper: Chemoattractant signaling in Dictyostelium: Adaptation and Amplification. Pablo A. Iglesias. Sci Signal. 2012 Feb 28;5(213):pe8-pe8. PMC6684029, F1
Text mining of the figure suggests these Homo sapiens genes: PIK3R3, PTEN, PIK3R4, PIK3CA, PIK3R6, PIK3CG, PIK3R5, PIK3CB, PIK3CD

Caption: A. chemoattractant cAMP binds to G-protein coupled receptors, causing the G-protein α and βγ subunits to dissociate in a persistent manner (B). One of the earliest downstream signals is RasGTP activation, mediated by RasGEF and RasGAP. RasGTP activity adapts perfectly (blue line in C), in agreement with a LEGI model in which RasGEF acts as the excitation (green line in C), and RasGAP as the inhibitor (red line in C). Ras activates the PI3K signaling pathway which can be monitored using PIP3-specific biosensors. The observed behavior suggests the presence of a threshold (dotted line in D). Signals above the threshold elicit responses (dotted line in D); sub-threshold signals do not (dashed line in D).
